Insulin signaling and insulin resistance in MetS and skin diseases
Metabolic Syndrome and Skin Diseases. Yu Hu, et al. Front Endocrinol (Lausanne). 2019;10:788. PMC6880611, F1

The role of insulin signaling and insulin resistance in MetS and skin diseases. Insulin binds to insulin receptor (IR) and phosphorylates insulin receptor substrates (IRS-1, IRS-2) and Shc, which activates the two main insulin signaling pathways: the phosphatidylinositol-3-kinase (PI3K)/Akt pathway and the mitogen-activated protein kinases (MAPK)/Ras pathway. Under insulin resistance and compensatory hyperinsulinemia condition, insulin not only binds to IR, but also binds to IGF-receptors and stimulates the proliferation of keratinocytes and fibroblasts. Moreover, insulin resistance and compensatory hyperinsulinemia could decrease the expression of insulin-like growth factor binding proteins (IGFBPs), thus increasing biological active IGF-1 and resulting in the development of hyperkeratosis and papillomatosis, which are demonstrated as the possible pathogenesis of acanthosis nigricans. As for acne vulgaris and hidradenitis suppurativa, western diet and puberty increase PI3K/Akt signaling and activate mTORC1. mTOR causes the serine/threonine phosphorylation of IRS by activating S6K and reduces its ability to be phosphorylated on tyrosine residues, which results in invalid insulin signaling and insulin resistance. mTORC1 also promotes lipid synthesis via activating the transcription factor sterol regulatory element binding protein 1 (SREBP-1) and inducing the expression of acetyl CoA carboxylase (ACC), which is the rate-limiting enzyme of fatty acid synthesis. In psoriasis, overactivation of PI3K and Akt phosphorylates FOXO and leads to its nuclear export, thus promoting cell proliferation by suppressing its function of activating cell cycle inhibitors (p27KIP1 and p21) and repressing cell cycle activators (cyclin D1/D2), which contributes to proliferation of keratinocytes. Moreover, in psoriatic condition, growth factors and relevant cytokines (IL-17A, TNF-α, and IL-1β) in psoriasis activate mTOR and then promote keratinocyte hyperproliferation and inhibiting differentiation. In the MAPK/Ras pathway, ERK1/2 could activate upstream MEK, reduce Akt phosphorylation, and contribute to insulin resistance. Furthermore, p-ERK1/2 have been identified to be increased in psoriatic skin, which results in the abnormal and proliferation and differentiation of keratinocytes.

Text mining of the figure suggests these Homo sapiens genes: GRB2, PDK1, TSC2, ELK1
Text mining of the figure suggests these Mus musculus genes: ras, Grb2, Pdk1, Tsc2
